Organism: Arabidopsis thaliana
Source: PlantGSEA

Genes (65):
- SBT4.12 (subtilase 4.12)
- EXPA9 (expansin A9)
- AT5G48900 (Pectin lyase-like superfamily protein)
- UDG4 (UDP-glucose 6-dehydrogenase family protein)
- CAD9 (cinnamyl alcohol dehydrogenase 9)
- UGD3 (UDP-glucose 6-dehydrogenase family protein)
- AGP31 (arabinogalactan protein 31)
- ATPMEPCRD (Plant invertase/pectin methylesterase inhibitor superfamily)
- BG_PPAP (beta-1,3-glucanase)
- EXGT-A3 (endoxyloglucan transferase A3)
- FRA8 (Exostosin family protein)
- AT5G58490 (NAD(P)-binding Rossmann-fold superfamily protein)
- FLA7 (FASCICLIN-like arabinoogalactan 7)
- BGAL4 (beta-galactosidase 4)
- GH9C2 (glycosyl hydrolase 9C2)
- SKS6 (SKU5-similar 6)
- AT3G21770 (Peroxidase superfamily protein)
- XTH30 (xyloglucan endotransglucosylase/hydrolase 30)
- RRA3 (Nucleotide-diphospho-sugar transferase family protein)
- AT3G14067 (Subtilase family protein)
- AT4G00300 (receptor-like kinase)
- AT2G22900 (Galactosyl transferase GMA12/MNN10 family protein)
- XTH8 (xyloglucan endotransglucosylase/hydrolase 8)
- FLA2 (FASCICLIN-like arabinogalactan 2)
- AT3G07010 (Pectin lyase-like superfamily protein)
- AT4G23820 (Pectin lyase-like superfamily protein)
- OMT1 (O-methyltransferase 1)
- XTH4 (xyloglucan endotransglucosylase/hydrolase 4)
- PRP2 (proline-rich protein 2)
- AT3G04010 (O-Glycosyl hydrolases family 17 protein)
- AT3G14240 (Subtilase family protein)
- AT2G05920 (Subtilase family protein)
- XTH15 (xyloglucan endotransglucosylase/hydrolase 15)
- PME3 (pectin methylesterase 3)
- HCT (hydroxycinnamoyl-CoA shikimate/quinate hydroxycinnamoyl transferase)
- ARA12 (Subtilase family protein)
- AT2G37130 (Peroxidase superfamily protein)
- PGSIP2 (plant glycogenin-like starch initiation protein 2)
- CEV1 (Cellulose synthase family protein)
- AT1G04680 (Pectin lyase-like superfamily protein)
- UCC1 (uclacyanin 1)
- BGAL5 (beta-galactosidase 5)
- CESA5 (cellulose synthase 5)
- XTH19 (xyloglucan endotransglucosylase/hydrolase 19)
- CESA2 (cellulose synthase A2)
- SBT1.3 (subtilase 1.3)
- EXPA8 (expansin A8)
- PRXR1 (Peroxidase superfamily protein)
- CESA1 (cellulose synthase 1)
- AT3G49220 (Plant invertase/pectin methylesterase inhibitor superfamily)
- PRP4 (proline-rich protein 4)
- FLA9 (FASCICLIN-like arabinoogalactan 9)
- CYP98A3 (cytochrome P450, family 98, subfamily A, polypeptide 3)
- IGMT5 (O-methyltransferase family protein)
- AXS2 (UDP-D-apiose/UDP-D-xylose synthase 2)
- AT1G71695 (Peroxidase superfamily protein)
- sks5 (SKU5 similar 5)
- AT4G33870 (Peroxidase superfamily protein)
- COB (COBRA-like extracellular glycosyl-phosphatidyl inositol-anchored protein family)
- FLA8 (FASCICLIN-like arabinogalactan protein 8)
- AT5G64120 (Peroxidase superfamily protein)
- C4H (cinnamate-4-hydroxylase)
- GH9B13 (glycosyl hydrolase 9B13)
- AT3G05910 (Pectinacetylesterase family protein)
- RCI3 (Peroxidase superfamily protein)

Set: JAMET_CWGS_5DOR11D_DN
Down- regulated Cell Wall Genes (CWGs) with high levels of transcripts in either 5- or 11-day-old hypocotyls (File 2 PubmedID:19878582)
Collection: Literature
